RHEA:17453: phosphoribosylamine--glycine ligase

Enzyme classification: EC 6.3.4.13, phosphoribosylamine--glycine ligase
Equation: 5-phospho-beta-D-ribosylamine + glycine + ATP = N(1)-(5-phospho-beta-D-ribosyl)glycinamide + ADP + phosphate + H(+)
Left side:
- 5-phospho-beta-D-ribosylamine [5-phospho-β-D-ribosylaminium(1−)]: CHEBI:58681; formula C5H11NO7P, charge -1; SMILES [NH3+][C@@H]1O[C@H](COP(=O)([O-])[O-])[C@@H](O)[C@H]1O
- glycine [glycine zwitterion]: CHEBI:57305; formula C2H5NO2, charge 0; SMILES [NH3+]CC(=O)[O-]
- ATP [ATP(4−)]: CHEBI:30616; formula C10H12N5O13P3, charge -4; SMILES Nc1ncnc2c1ncn2[C@@H]1O[C@H](COP(=O)([O-])OP(=O)([O-])OP(=O)([O-])[O-])[C@@H](O)[C@H]1O
Right side:
- N(1)-(5-phospho-beta-D-ribosyl)glycinamide [N1-(5-phospho-β-D-ribosyl)glycinamide(1−)]: CHEBI:143788; formula C7H14N2O8P, charge -1; SMILES [NH3+]CC(=O)N[C@@H]1O[C@H](COP(=O)([O-])[O-])[C@@H](O)[C@H]1O
- ADP [ADP(3−)]: CHEBI:456216; formula C10H12N5O10P2, charge -3; SMILES Nc1ncnc2c1ncn2[C@@H]1O[C@H](COP(=O)([O-])OP(=O)([O-])[O-])[C@@H](O)[C@H]1O
- phosphate [hydrogenphosphate]: CHEBI:43474; formula HO4P, charge -2; SMILES O=P([O-])([O-])O
- H(+) [hydron]: CHEBI:15378; formula H, charge 1; SMILES [H+]
Reaction SMILES (left to right): [NH3+][C@@H]1O[C@H](COP(=O)([O-])[O-])[C@@H](O)[C@H]1O.[NH3+]CC(=O)[O-].NC1=NC=NC2=C1N=CN2[C@@H]1O[C@H](COP(=O)([O-])OP(=O)([O-])OP(=O)([O-])[O-])[C@@H](O)[C@H]1O>>[NH3+]CC(=O)N[C@@H]1O[C@H](COP(=O)([O-])[O-])[C@@H](O)[C@H]1O.NC1=NC=NC2=C1N=CN2[C@@H]1O[C@H](COP(=O)([O-])OP(=O)([O-])[O-])[C@@H](O)[C@H]1O.O=P([O-])([O-])O.[H+]
Status: approved, chemically balanced.
Gene Ontology function: GO:0004637 phosphoribosylamine-glycine ligase activity
Cross-references: EcoCyc GLYRIBONUCSYN-RXN; MetaCyc GLYRIBONUCSYN-RXN; Reactome R-HSA-73814.5; KEGG R04144

Enzymes curated in Swiss-Prot (118 proteins, 118 organisms):
- Cryptococcus neoformans (strain H99 / ATCC 208821 / CBS 10515 / FGSC 9487) (Cryptococcus neoformans var. grubii serotype A): ADE57, Bifunctional purine biosynthetic protein ADE5,7 (J9VYP5; experimental; PMID:34416230)
- Drosophila melanogaster (Fruit fly): Gart, Trifunctional purine biosynthetic protein adenosine-3 (P00967; physiological direction left-to-right; experimental; PMID:3086869)
- Escherichia coli (strain K12): purD, Phosphoribosylamine--glycine ligase (P15640; physiological direction left-to-right and right-to-left; experimental; PMID:2182115)
- Schizosaccharomyces pombe (strain 972 / ATCC 24843) (Fission yeast): ade1, Bifunctional purine biosynthetic protein ADE1 (P20772; experimental; PMID:967158)
- Agrobacterium fabrum (strain C58 / ATCC 33970) (Agrobacterium tumefaciens (strain C58)): purD, Phosphoribosylamine--glycine ligase (Q8UHN3; by sequence model)
- Allochromatium vinosum (strain ATCC 17899 / DSM 180 / NBRC 103801 / NCIMB 10441 / D) (Chromatium vinosum): purD, Phosphoribosylamine--glycine ligase (Q46482)
- Aquifex aeolicus (strain VF5): purD, Phosphoribosylamine--glycine ligase (O66949; by sequence model)
- Arabidopsis thaliana (Mouse-ear cress): PUR2, Phosphoribosylamine--glycine ligase, chloroplastic (P52420)
- Archaeoglobus fulgidus (strain ATCC 49558 / DSM 4304 / JCM 9628 / NBRC 100126 / VC-16): purD, Phosphoribosylamine--glycine ligase (O29108)
- Bacillus subtilis (strain 168): purD, Phosphoribosylamine--glycine ligase (P12039; by sequence model)
- Bos taurus (Bovine): GART, Trifunctional purine biosynthetic protein adenosine-3 (Q59A32; physiological direction left-to-right; by similarity)
- Brucella melitensis biotype 1 (strain ATCC 23456 / CCUG 17765 / NCTC 10094 / 16M): purD, Phosphoribosylamine--glycine ligase (Q8YFK1; by sequence model)
- Brucella suis biovar 1 (strain 1330): purD, Phosphoribosylamine--glycine ligase (Q8G2B1; by sequence model)
- Caldanaerobacter subterraneus subsp. tengcongensis (strain DSM 15242 / JCM 11007 / NBRC 100824 / MB4) (Thermoanaerobacter tengcongensis): purD, Phosphoribosylamine--glycine ligase (Q8RC54; by sequence model)
- Campylobacter jejuni (strain RM1221): purD, Phosphoribosylamine--glycine ligase (Q5HTL1; by sequence model)
- Campylobacter jejuni subsp. jejuni serotype O:2 (strain ATCC 700819 / NCTC 11168): purD, Phosphoribosylamine--glycine ligase (Q9PN47; by sequence model)
- Caulobacter vibrioides (strain ATCC 19089 / CIP 103742 / CB 15) (Caulobacter crescentus): purD, Phosphoribosylamine--glycine ligase (Q9ABD2; by sequence model)
- Chironomus tentans (Midge) (Camptochironomus tentans): GART, Trifunctional purine biosynthetic protein adenosine-3 (Q26255; physiological direction left-to-right; by similarity)
- Chlorobaculum tepidum (strain ATCC 49652 / DSM 12025 / NBRC 103806 / TLS) (Chlorobium tepidum): purD, Phosphoribosylamine--glycine ligase (Q8KBV8; by sequence model)
- Clostridium acetobutylicum (strain ATCC 824 / DSM 792 / JCM 1419 / IAM 19013 / LMG 5710 / NBRC 13948 / NRRL B-527 / VKM B-1787 / 2291 / W): purD, Phosphoribosylamine--glycine ligase (Q97J90; by sequence model)
- Corynebacterium ammoniagenes (Brevibacterium ammoniagenes): purD, Phosphoribosylamine--glycine ligase (Q9RHX4; by sequence model)
- Corynebacterium glutamicum (strain ATCC 13032 / DSM 20300 / JCM 1318 / BCRC 11384 / CCUG 27702 / LMG 3730 / NBRC 12168 / NCIMB 10025 / NRRL B-2784 / 534): purD, Phosphoribosylamine--glycine ligase (Q8NMH3; by sequence model)
- Deinococcus radiodurans (strain ATCC 13939 / DSM 20539 / JCM 16871 / CCUG 27074 / LMG 4051 / NBRC 15346 / NCIMB 9279 / VKM B-1422 / R1): purD, Phosphoribosylamine--glycine ligase (Q9RUF5; by sequence model)
- Dictyostelium discoideum (Social amoeba): purD, Bifunctional purine biosynthetic protein purD (Q54GJ2; by similarity)
- Drosophila pseudoobscura pseudoobscura (Fruit fly): ade3, Trifunctional purine biosynthetic protein adenosine-3 (P16340; by similarity)
- Escherichia coli O157:H7: purD, Phosphoribosylamine--glycine ligase (Q8X612; by sequence model)
- Escherichia coli O6:H1 (strain CFT073 / ATCC 700928 / UPEC): purD, Phosphoribosylamine--glycine ligase (Q8FB69; by sequence model)
- Fusobacterium nucleatum subsp. nucleatum (strain ATCC 25586 / DSM 15643 / BCRC 10681 / CIP 101130 / JCM 8532 / KCTC 2640 / LMG 13131 / VPI 4355): purD, Phosphoribosylamine--glycine ligase (Q8REV7; by sequence model)
- Gallus gallus (Chicken): GART, Trifunctional purine biosynthetic protein adenosine-3 (P21872; physiological direction left-to-right; curator inference; PMID:2147474)
- Haemophilus influenzae (strain ATCC 51907 / DSM 11121 / KW20 / Rd): purD, Phosphoribosylamine--glycine ligase (P43845; by sequence model)
- Halalkalibacterium halodurans (strain ATCC BAA-125 / DSM 18197 / FERM 7344 / JCM 9153 / C-125) (Bacillus halodurans): purD, Phosphoribosylamine--glycine ligase (Q9KF52; by sequence model)
- Helicobacter pylori (strain ATCC 700392 / 26695) (Campylobacter pylori): purD, Phosphoribosylamine--glycine ligase (O25817)
- Helicobacter pylori (strain J99 / ATCC 700824) (Campylobacter pylori J99): purD, Phosphoribosylamine--glycine ligase (Q9ZK07)
- Homo sapiens (Human): GART, Trifunctional purine biosynthetic protein adenosine-3 (P22102; physiological direction left-to-right; curator inference; PMID:20631005, PMID:2183217)
- Lactiplantibacillus plantarum (strain ATCC BAA-793 / NCIMB 8826 / WCFS1) (Lactobacillus plantarum): purD, Phosphoribosylamine--glycine ligase (Q88U30; by sequence model)
- Lactococcus lactis subsp. lactis (strain IL1403) (Streptococcus lactis): purD, Phosphoribosylamine--glycine ligase (Q9ZF44; by sequence model)
- Leifsonia xyli subsp. xyli (strain CTCB07): purD, Phosphoribosylamine--glycine ligase (Q6ACE6; by sequence model)
- Leptospira interrogans serogroup Icterohaemorrhagiae serovar Lai (strain 56601): purD, Phosphoribosylamine--glycine ligase (Q8EZT7; by sequence model)
- Leptospira interrogans serogroup Icterohaemorrhagiae serovar copenhageni (strain Fiocruz L1-130): purD, Phosphoribosylamine--glycine ligase (Q72V31; by sequence model)
- Listeria innocua serovar 6a (strain ATCC BAA-680 / CLIP 11262): purD, Phosphoribosylamine--glycine ligase (Q92AP4; by sequence model)
- Listeria monocytogenes serotype 4b (strain F2365): purD, Phosphoribosylamine--glycine ligase (Q71YQ4; by sequence model)
- Listeria monocytogenes serovar 1/2a (strain ATCC BAA-679 / EGD-e): purD, Phosphoribosylamine--glycine ligase (Q8Y6C6; by sequence model)
- Mesorhizobium japonicum (strain LMG 29417 / CECT 9101 / MAFF 303099) (Mesorhizobium loti (strain MAFF 303099)): purD, Phosphoribosylamine--glycine ligase (Q986A5; by sequence model)
- Methanobrevibacter smithii (strain ATCC 35061 / DSM 861 / OCM 144 / PS): purD, Phosphoribosylamine--glycine ligase (A5UMK4; by sequence model)
- Methanocaldococcus jannaschii (strain ATCC 43067 / DSM 2661 / JAL-1 / JCM 10045 / NBRC 100440) (Methanococcus jannaschii): purD, Phosphoribosylamine--glycine ligase (Q58347; by sequence model)
- Methanocella arvoryzae (strain DSM 22066 / NBRC 105507 / MRE50): purD, Phosphoribosylamine--glycine ligase (Q0W6Q4; by sequence model)
- Methanococcoides burtonii (strain DSM 6242 / NBRC 107633 / OCM 468 / ACE-M): purD, Phosphoribosylamine--glycine ligase (Q12X37; by sequence model)
- Methanococcus maripaludis (strain C5 / ATCC BAA-1333): purD, Phosphoribosylamine--glycine ligase (A4FZB0; by sequence model)
- Methanococcus maripaludis (strain C6 / ATCC BAA-1332): purD, Phosphoribosylamine--glycine ligase (A9A6Q7; by sequence model)
- Methanococcus maripaludis (strain C7 / ATCC BAA-1331): purD, Phosphoribosylamine--glycine ligase (A6VJ27; by sequence model)
- Methanococcus maripaludis (strain DSM 14266 / JCM 13030 / NBRC 101832 / S2 / LL): purD, Phosphoribosylamine--glycine ligase (Q6M079; by sequence model)
- Methanococcus vannielii (strain ATCC 35089 / DSM 1224 / JCM 13029 / OCM 148 / SB): purD, Phosphoribosylamine--glycine ligase (A6US04; by sequence model)
- Methanocorpusculum labreanum (strain ATCC 43576 / DSM 4855 / Z): purD, Phosphoribosylamine--glycine ligase (A2SQ86; by sequence model)
- Methanoculleus marisnigri (strain ATCC 35101 / DSM 1498 / JR1): purD, Phosphoribosylamine--glycine ligase (A3CU83; by sequence model)
- Methanopyrus kandleri (strain AV19 / DSM 6324 / JCM 9639 / NBRC 100938): purD, Phosphoribosylamine--glycine ligase (Q8TWG3; by sequence model)
- Methanoregula boonei (strain DSM 21154 / JCM 14090 / 6A8): purD, Phosphoribosylamine--glycine ligase (A7I6J7; by sequence model)
- Methanosarcina acetivorans (strain ATCC 35395 / DSM 2834 / JCM 12185 / C2A): purD, Phosphoribosylamine--glycine ligase (Q8TKT6; by sequence model)
- Methanosarcina barkeri (strain Fusaro / DSM 804): purD, Phosphoribosylamine--glycine ligase (Q465Q9; by sequence model)
- Methanosarcina mazei (strain ATCC BAA-159 / DSM 3647 / Goe1 / Go1 / JCM 11833 / OCM 88) (Methanosarcina frisia): purD, Phosphoribosylamine--glycine ligase (Q8Q0J2; by sequence model)
- Methanosphaera stadtmanae (strain ATCC 43021 / DSM 3091 / JCM 11832 / MCB-3): purD, Phosphoribosylamine--glycine ligase (Q2NI86; by sequence model)
- Methanothermobacter thermautotrophicus (strain ATCC 29096 / DSM 1053 / JCM 10044 / NBRC 100330 / Delta H) (Methanobacterium thermoautotrophicum): purD, Phosphoribosylamine--glycine ligase (O27494; by sequence model)
- Mus musculus (Mouse): Gart, Trifunctional purine biosynthetic protein adenosine-3 (Q64737; physiological direction left-to-right; by similarity)
- Mycobacterium bovis (strain ATCC BAA-935 / AF2122/97): purD, Phosphoribosylamine--glycine ligase (P65894; by sequence model)
- Mycobacterium leprae (strain TN): purD, Phosphoribosylamine--glycine ligase (Q50144; by sequence model)
- Mycobacterium tuberculosis (strain ATCC 25618 / H37Rv): purD, Phosphoribosylamine--glycine ligase (P9WHM9; by sequence model)
- Mycobacterium tuberculosis (strain CDC 1551 / Oshkosh): purD, Phosphoribosylamine--glycine ligase (P9WHM8; by sequence model)
- Neisseria meningitidis serogroup A / serotype 4A (strain DSM 15465 / Z2491): purD, Phosphoribosylamine--glycine ligase (Q9JWU6; by sequence model)
- Neisseria meningitidis serogroup B (strain ATCC BAA-335 / MC58): purD, Phosphoribosylamine--glycine ligase (Q9JXA3; by sequence model)
- Nostoc sp. (strain PCC 7120 / SAG 25.82 / UTEX 2576): purD, Phosphoribosylamine--glycine ligase (Q8YRD8; by sequence model)
- Pasteurella multocida (strain Pm70): purD, Phosphoribosylamine--glycine ligase (P57829; by sequence model)
- Phenylobacterium zucineum (strain HLK1): purD, Phosphoribosylamine--glycine ligase (B4REI0; by sequence model)
- Pichia angusta (Yeast) (Hansenula polymorpha): PUR25, Bifunctional purine biosynthetic protein PUR2,5 (G8EWC8; by similarity)
- Pseudomonas aeruginosa (strain ATCC 15692 / DSM 22644 / CIP 104116 / JCM 14847 / LMG 12228 / 1C / PRS 101 / PAO1): purD, Phosphoribosylamine--glycine ligase (Q9HUV8; by sequence model)
- Pseudomonas putida (strain ATCC 47054 / DSM 6125 / CFBP 8728 / NCIMB 11950 / KT2440): purD, Phosphoribosylamine--glycine ligase (Q88DK2; by sequence model)
- Pseudomonas syringae pv. tomato (strain ATCC BAA-871 / DC3000): purD, Phosphoribosylamine--glycine ligase (Q87VR8; by sequence model)
- Pyrococcus abyssi (strain GE5 / Orsay): purD, Phosphoribosylamine--glycine ligase (Q9UY71; by sequence model)
- Pyrococcus furiosus (strain ATCC 43587 / DSM 3638 / JCM 8422 / Vc1): purD, Phosphoribosylamine--glycine ligase (Q8U3N5; by sequence model)
- Pyrococcus horikoshii (strain ATCC 700860 / DSM 12428 / JCM 9974 / NBRC 100139 / OT-3): purD, Phosphoribosylamine--glycine ligase (O58061; by sequence model)
- Ralstonia nicotianae (strain ATCC BAA-1114 / GMI1000) (Ralstonia solanacearum): purD, Phosphoribosylamine--glycine ligase (Q8XXC4; by sequence model)
- Rhizobium meliloti (strain 1021) (Ensifer meliloti) (Sinorhizobium meliloti): purD, Phosphoribosylamine--glycine ligase (Q92RL0; by sequence model)
- Rhodopirellula baltica (strain DSM 10527 / NCIMB 13988 / SH1): purD, Phosphoribosylamine--glycine ligase (Q7UPZ8; by sequence model)
- Saccharomyces cerevisiae (strain ATCC 204508 / S288c) (Baker's yeast): ADE57, Bifunctional purine biosynthetic protein ADE5,7 (P07244; by similarity)
- Salmonella typhi: purD, Phosphoribosylamine--glycine ligase (Q8Z334; by sequence model)
- Salmonella typhimurium (strain LT2 / SGSC1412 / ATCC 700720): purD, Phosphoribosylamine--glycine ligase (P26977; by sequence model)
- Staphylococcus aureus (strain COL): purD, Phosphoribosylamine--glycine ligase (Q5HH10; by sequence model)
- Staphylococcus aureus (strain MRSA252): purD, Phosphoribosylamine--glycine ligase (Q6GI10; by sequence model)
- Staphylococcus aureus (strain MSSA476): purD, Phosphoribosylamine--glycine ligase (Q6GAD9; by sequence model)
- Staphylococcus aureus (strain MW2): purD, Phosphoribosylamine--glycine ligase (Q8NX87; by sequence model)
- Staphylococcus aureus (strain Mu50 / ATCC 700699): purD, Phosphoribosylamine--glycine ligase (P65895; by sequence model)
- Staphylococcus aureus (strain N315): purD, Phosphoribosylamine--glycine ligase (P65896; by sequence model)
- Staphylococcus epidermidis (strain ATCC 12228 / FDA PCI 1200): purD, Phosphoribosylamine--glycine ligase (Q8CT26; by sequence model)
- Staphylococcus epidermidis (strain ATCC 35984 / DSM 28319 / BCRC 17069 / CCUG 31568 / BM 3577 / RP62A): purD, Phosphoribosylamine--glycine ligase (Q5HQ96; by sequence model)
- Streptococcus pneumoniae (strain ATCC BAA-255 / R6): purD, Phosphoribosylamine--glycine ligase (Q8DRM0; by sequence model)
- Streptococcus pneumoniae serotype 4 (strain ATCC BAA-334 / TIGR4): purD, Phosphoribosylamine--glycine ligase (Q97T98; by sequence model)
- Streptococcus pyogenes serotype M1: purD, Phosphoribosylamine--glycine ligase (Q9A1Y7; by sequence model)
- Streptococcus pyogenes serotype M18 (strain MGAS8232): purD, Phosphoribosylamine--glycine ligase (Q8P308; by sequence model)
- Streptococcus pyogenes serotype M3 (strain ATCC BAA-595 / MGAS315): purD, Phosphoribosylamine--glycine ligase (P0DD58; by sequence model)
- Streptococcus pyogenes serotype M3 (strain SSI-1): purD, Phosphoribosylamine--glycine ligase (P0DD59; by sequence model)
- Streptococcus pyogenes serotype M6 (strain ATCC BAA-946 / MGAS10394): purD, Phosphoribosylamine--glycine ligase (Q5XEF0; by sequence model)
- Streptococcus suis: purD, Phosphoribosylamine--glycine ligase (Q9F1S9; by sequence model)
- Streptomyces coelicolor (strain ATCC BAA-471 / A3(2) / M145): purD, Phosphoribosylamine--glycine ligase (Q9RKL4; by sequence model)
- Synechocystis sp. (strain ATCC 27184 / PCC 6803 / Kazusa): purD, Phosphoribosylamine--glycine ligase (P74232; by sequence model)
- Thermococcus gammatolerans (strain DSM 15229 / JCM 11827 / EJ3): purD, Phosphoribosylamine--glycine ligase (C5A4U0; by sequence model)
- Thermococcus kodakarensis (strain ATCC BAA-918 / JCM 12380 / KOD1) (Pyrococcus kodakaraensis (strain KOD1)): purD, Phosphoribosylamine--glycine ligase (Q5JFP1; by sequence model)
- Thermotoga maritima (strain ATCC 43589 / DSM 3109 / JCM 10099 / NBRC 100826 / MSB8): purD, Phosphoribosylamine--glycine ligase (Q9X0X7; by sequence model)
- Vibrio cholerae serotype O1 (strain ATCC 39315 / El Tor Inaba N16961): purD, Phosphoribosylamine--glycine ligase (Q9KV81; by sequence model)
- Vibrio parahaemolyticus serotype O3:K6 (strain RIMD 2210633): purD, Phosphoribosylamine--glycine ligase (Q87KS8; by sequence model)
- Vibrio vulnificus (strain CMCP6): purD, Phosphoribosylamine--glycine ligase (Q8DD07; by sequence model)
- Vibrio vulnificus (strain YJ016): purD, Phosphoribosylamine--glycine ligase (Q7MGT4; by sequence model)
- Vigna unguiculata (Cowpea): PUR2, Phosphoribosylamine--glycine ligase (P52421)
- Wigglesworthia glossinidia brevipalpis: purD, Phosphoribosylamine--glycine ligase (Q8D245; by sequence model)
- Xanthomonas campestris pv. campestris (strain ATCC 33913 / DSM 3586 / NCPPB 528 / LMG 568 / P 25): purD, Phosphoribosylamine--glycine ligase (Q8PD48; by sequence model)
- Xanthomonas citri pv. citri (strain 306): purD, Phosphoribosylamine--glycine ligase (Q8PQ21; by sequence model)
- Xylella fastidiosa (strain 9a5c): purD, Phosphoribosylamine--glycine ligase (Q9PC09; by sequence model)
- Xylella fastidiosa (strain Temecula1 / ATCC 700964): purD, Phosphoribosylamine--glycine ligase (Q87D59; by sequence model)
- Yarrowia lipolytica (strain CLIB 122 / E 150) (Yeast) (Candida lipolytica): ADE1, Bifunctional purine biosynthetic protein ADE1 (Q99148; by similarity)
- Yersinia pestis: purD, Phosphoribosylamine--glycine ligase (Q8ZAR2; by sequence model)
- Zymomonas mobilis subsp. mobilis (strain ATCC 31821 / ZM4 / CP4): purD, Phosphoribosylamine--glycine ligase (Q9FDL5; by sequence model)

Literature: PMID:2147474, PMID:11381136, PMID:13563520, PMID:13357451
